MNXR200910: reaction in the MetaNetX namespace

Reaction: reduced [NADPH--hemoprotein reductase] + (4R)-limonene + O2 = oxidized [NADPH--hemoprotein reductase] + (1R,6S)-isopiperitenol + H2O
Not balanced or not checked.

The same reaction in each source database:
- Rhea 67416: (4R)-limonene + reduced [NADPH--hemoprotein reductase] + O2 = (1R,6S)-isopiperitenol + oxidized [NADPH--hemoprotein reductase] + H2O + H(+)
